TRPM4
Organism: Homo sapiens
Identifier: Q8TD43
Protein name: Transient receptor potential cation channel subfamily M member 4

Regulation collected from pathway and interaction resources:
- CALM1 (Calmodulin-1) activates TRPM4 [TRIP; PMID 15590641]
- CALM2 (Calmodulin-2) activates TRPM4 [TRIP; PMID 15590641]
- CALM3 (Calmodulin-3) activates TRPM4 [TRIP; PMID 15590641]
- CSNK1E (Casein kinase I isoform epsilon) acts on TRPM4 [ELM, PhosphoSite, iPTMnet; PMID 25231975]
- PRKCA (Protein kinase C alpha type) activates TRPM4 [PhosphoSite, SIGNOR, iPTMnet; PMID 15590641]
- 5311358 acts on TRPM4 [Guide2Pharma; PMID 16424899]
- 5957 acts on TRPM4 [Guide2Pharma; PMID 14758478]
- 6022 acts on TRPM4 [Guide2Pharma; PMID 14758478]
- 6083 acts on TRPM4 [Guide2Pharma; PMID 14758478]
- Phosphorylation at Ser839 by CSNK1E [PhosphoSite]
- Phosphorylation at Ser1145 by PRKCA [PhosphoSite, SIGNOR; PMID 15590641]
- Phosphorylation at Ser1152 by PRKCA [PhosphoSite, SIGNOR; PMID 15590641]
- Binding partners, no direction known: TRPM4 [HINT, HPRD; PMID 15550671, 29211723, 29217581, 29463718, 38750366]

Intercellular roles and location: intracellular, ion channel, peripheral, plasma membrane, receptor, transmembrane, transporter